fenchol biosynthesis I (MetaCyc pathway; reactions matched in BKMS-react)

1. geranyl diphosphate + H2O = (-)-endo-fenchol + diphosphate
   enzyme: (-)-endo-fenchol synthase (EC 4.2.3.10)
   note: natural substrates
   ids: KEGG R02004; MetaCyc 4.2.3.10-RXN; BRENDA BR48348,BS430215
2. alpha-fenchene + dioxygen = alpha-fenchocamphorone + CO2 + H2O
   enzyme: no enzyme assigned
   note: natural substrates
   ids: MetaCyc RXN-11275
3. beta-fenchene + dioxygen = beta-fenchocamphorone + CO2 + H2O
   enzyme: no enzyme assigned
   note: natural substrates
   ids: MetaCyc RXN-11276
4. (-)-endo-fenchol = alpha-fenchene
   enzyme: no enzyme assigned
   note: natural substrates
   ids: MetaCyc RXN-11273
5. (-)-endo-fenchol = beta-fenchene
   enzyme: no enzyme assigned
   note: natural substrates
   ids: MetaCyc RXN-11274
Gene names in square brackets are Swiss-Prot proteins with that EC number.